ULK2: pathway-derived functional interactions
Reactome functional interaction network. Organism: Homo sapiens.

ULK2 is functionally linked, without direction, to [same complex, shared input] MLST8, MTOR, RPTOR.
ULK2 is functionally linked, without direction, to [same complex] ATG13, RB1CC1.